Organism: Homo sapiens
Source: CORUM
Purification: anti tag coimmunoprecipitation; ion exchange chromatography
Reference: PMID 15960975

Subunits (27):
- RNF2 (ring finger protein 2): E3 ubiquitin-protein ligase RING2
- HSPA4 (heat shock protein family A (Hsp70) member 4): Heat shock 70 kDa protein 4
- HCFC1 (host cell factor C1): Host cell factor 1
- PELP1 (proline, glutamate and leucine rich protein 1): Proline-, glutamic acid- and leucine-rich protein 1
- KAT8 (lysine acetyltransferase 8): Histone acetyltransferase KAT8
- ASH2L (ASH2 like, histone lysine methyltransferase complex subunit): Set1/Ash2 histone methyltransferase complex subunit ASH2
- PRPF31 (pre-mRNA processing factor 31): U4/U6 small nuclear ribonucleoprotein Prp31
- TAF9 (TATA-box binding protein associated factor 9): Transcription initiation factor TFIID subunit 9
- TAF7 (TATA-box binding protein associated factor 7): Transcription initiation factor TFIID subunit 7
- WDR5 (WD repeat domain 5): WD repeat-containing protein 5
- RUVBL1 (RuvB like AAA ATPase 1): RuvB-like 1
- SENP3 (SUMO specific peptidase 3): Sentrin-specific protease 3
- KMT2A (lysine methyltransferase 2A): Histone-lysine N-methyltransferase 2A
- E2F6 (E2F transcription factor 6): Transcription factor E2F6
- CHD8 (chromodomain helicase DNA binding protein 8): Chromodomain-helicase-DNA-binding protein 8
- LAS1L (LAS1 like ribosome biogenesis factor): Ribosomal biogenesis protein LAS1L
- TAF4 (TATA-box binding protein associated factor 4): Transcription initiation factor TFIID subunit 4
- BAP18: Chromatin complexes subunit BAP18
- PHF20 (PHD finger protein 20): PHD finger protein 20
- KANSL1 (KAT8 regulatory NSL complex subunit 1): KAT8 regulatory NSL complex subunit 1
- TAF1 (TATA-box binding protein associated factor 1): Transcription initiation factor TFIID subunit 1
- TAF6 (TATA-box binding protein associated factor 6): Transcription initiation factor TFIID subunit 6
- TEX10 (testis expressed 10): Testis-expressed protein 10
- MCRS1 (microspherule protein 1): Microspherule protein 1
- RBBP5 (RB binding protein 5, histone lysine methyltransferase complex subunit): Retinoblastoma-binding protein 5
- MGAM (maltase-glucoamylase): Maltase-glucoamylase
- INO80C (INO80 complex subunit C): INO80 complex subunit C

Complex: MLL1-WDR5 complex
The MLL1-WDR5 complex has a robust MLL1-mediated histone methyltransferase activity that can effect mono-, di-, and trimethylation of H3 K4 and a MOF-mediated histone acetyltransferase activity that is specific for H4 K16. Both activities are required for optimal transcription activation on a chromatin template in vitro and on an endogenous MLL1 target gene, Hox a9, in vivo. The apparent size of the MOF-containing MLL1-WDR5 complex is around 1.5 MDa.
Functions: nucleus; DNA topological change; protein methylation; protein hydroxylation; positive regulation of DNA-templated transcription
Disease: The MLL1 subunit is the product of a protooncogene that was first detected through chromosomal translocations directly associated with aggressive lymphoid and myeloid acute leukemias, especially among infants.
